MNXR166008: aryl-aldehyde dehydrogenase (NADP+)

Reaction: diphosphate (MNXM11) + an aromatic aldehyde (MNXM5058) + NADP(+) (MNXM5) + AMP (MNXM728294) = ATP (MNXM3) + NADPH (MNXM738702) + an aromatic carboxylate (MNXM96125)
Not balanced or not checked.
Compounds:
- diphosphate (MNXM11; chebi:33019), HO7P2, charge -3, SMILES [H]OP(=O)([O-])OP(=O)([O-])[O-]
- an aromatic aldehyde (MNXM5058; chebi:33855), CHO*, charge 0, SMILES [*]C=O
- NADP(+) (MNXM5; chebi:58349), C21H25N7O17P3, charge -3, SMILES NC(=O)C1=CC=C[N+]([C@@H]2O[C@H](COP(=O)([O-])OP(=O)([O-])OC[C@H]3O[C@@H](N4C=NC5=C4N=CN=C5N)[C@H](OP(=O)([O-])[O-])[C@@H]3O)[C@@H](O)[C@H]2O)=C1
- AMP (MNXM728294; chebi:456215), C10H12N5O7P, charge -2, SMILES NC1=NC=NC2=C1N=CN2[C@@H]1O[C@H](COP(=O)([O-])[O-])[C@@H](O)[C@H]1O
- ATP (MNXM3; chebi:30616), C10H12N5O13P3, charge -4, SMILES NC1=NC=NC2=C1N=CN2[C@@H]1O[C@H](COP(=O)([O-])OP(=O)([O-])OP(=O)([O-])[O-])[C@@H](O)[C@H]1O
- NADPH (MNXM738702; chebi:57783), C21H26N7O17P3, charge -4, SMILES NC(=O)C1=CN([C@@H]2O[C@H](COP(=O)([O-])OP(=O)([O-])OC[C@H]3O[C@@H](N4C=NC5=C4N=CN=C5N)[C@H](OP(=O)([O-])[O-])[C@@H]3O)[C@@H](O)[C@H]2O)C=CC1
- an aromatic carboxylate (MNXM96125; chebi:91007), CO2*, charge -1, SMILES [*]C(=O)[O-]
EC numbers: 1.2.1.30 (carboxylate reductase (NADP(+)))

The same reaction in each source database:
- MetaCyc 1.2.1.30-RXN: AMP + diphosphate + NADP+ + an aromatic aldehyde <= ATP + NADPH + an aromatic carboxylate + H+
- Rhea 19229: an aromatic aldehyde + AMP + diphosphate + NADP(+) = an aromatic carboxylate + NADPH + ATP + H(+)
- ModelSEED rxn19188 (aryl-aldehyde dehydrogenase (NADP+); ARYL-ALDEHYDE-DEHYDROGENASE-NADP+-RXN.c; aromatic acid reductase; aryl-aldehyde dehydrogenase (NADP); aryl-aldehyde:NADP+ oxidoreductase (ATP-forming)): NADP + PPi + AMP + Aryl-Aldehyde = ATP + NADPH + Aromatic-Acid
